Pathway: selenocysteinyl-tRNA(Sec) biosynthesis
Organism: Janthinobacterium sp. (strain Marseille) (Minibacterium massiliensis)

Class: Aminoacyl-tRNA biosynthesis

Sub-pathway: L-seryl-tRNA(Sec) from L-serine and tRNA(Sec)
Step 1 of 1: Serine--tRNA ligase, gene serS (mma_1157), UniProt A6SX50, EC 6.1.1.11
  tRNA(Ser) + L-serine + ATP = L-seryl-tRNA(Ser) + AMP + diphosphate + H(+) [RHEA:12292]
  tRNA(Sec) + L-serine + ATP = L-seryl-tRNA(Sec) + AMP + diphosphate + H(+) [RHEA:42580]
  Location: Cytoplasm
  Evidence for the pathway: by sequence model
